Organism: Metamycoplasma arthritidis (strain 158L3-1) (Mycoplasma arthritidis)

Sub-pathway: D-glyceraldehyde 3-phosphate and acetaldehyde from 2-deoxy-alpha-D-ribose 1-phosphate
Step 2 of 2: Deoxyribose-phosphate aldolase, gene deoC (MARTH_orf239), UniProt B3PM95, EC 4.1.2.4
  2-deoxy-D-ribose 5-phosphate = D-glyceraldehyde 3-phosphate + acetaldehyde [RHEA:12821]
  Location: Cytoplasm
  Function: Catalyzes a reversible aldol reaction between acetaldehyde and D-glyceraldehyde 3-phosphate to generate 2-deoxy-D-ribose 5-phosphate.
  Evidence for the pathway: by sequence model

Pathway: 2-deoxy-D-ribose 1-phosphate degradation (carbohydrate degradation) in Metamycoplasma arthritidis (strain 158L3-1) (Mycoplasma arthritidis).
